Casini2022 - genome scale metabolic model (iMTD22IC) of Methanothermobacter thermautotrophicus Delta H (BioModels MODEL2211290001): Amino Acids (Threonine)
Organism: Methanothermobacter thermautotrophicus str. Delta H
4 reactions and 3 genes.

- ATP + L-Homoserine -> ADP + Intracellular proton, H+_c + O-Phospho-L-homoserine in the cytosol. ThrB: Threonine kinase/Homoserine kinase (EC 2.7.1.39), no gene assigned.
- water + O-Phospho-L-homoserine <-> Phosphate + L-Threonine in the cytosol. ThrC: Threonine synthase (EC 4.2.3.1), encoded by ISG35_01155.
- L-Threonine + Bicarbonate + ATP -> Intracellular proton, H+_c + L-Threonylcarbamoyladenylate, L-Threonylcarbamoyl-AMP, TC-AMP + Diphosphate + water in the cytosol. Sua5: Threonylcarbamoyl-AMP synthase (EC 2.7.7.87), encoded by ISG35_08105.
- Adenine + L-Threonylcarbamoyladenylate, L-Threonylcarbamoyl-AMP, TC-AMP -> AMP + N6-L-threonylcarbamoyladenine37 in tRNA (without tRNA) + Intracellular proton, H+_c in the cytosol. tRNA threonylcarbamoyladenosine biosynthesis (EC 2.3.1.234), encoded by ISG35_06800.

Genes: ISG35_01155, ISG35_08105, ISG35_06800